Candidate Homo sapiens genes, from OCR of the figure and alias matching: WNT11, FZD10, GNAQ, ITPKC, RYR1, ITPR2, RYR3

Caption: Right side: SNO of RYR lead to Ca++ release from the ER. SNO of IP3R may also lead to Ca++ out-flux from the ER. ITPKC, the enzyme that converts IP3 to IP4, when SNOed leads to the its inhibition. SNO-ITPKC leads to increase of IP3 that activates IP3R. Altogether, this leads to increase of Ca++ release from the ER. Middle: Ca++ release from the ER as a consequence of SNO of different proteins as indicated above, activates CaMKII and leads to increase of its auto-phosphorylation and activation. As occurs in tauopathy, CaMKII hyper-phosphorylates tau. Left: RNF-213 is an E3 ubiquitin-ligase and targets NFAT-1 and FILAMIN-A for proteosomal degradation and attenuates non-canonical WNT/Ca+2 signaling. However, SNO-RNF213 leads to its auto-ubiquitination and degradation. This leads to an increase of NFAT-1 and FILAMIN-A levels (RNF-213 substrates). Note: Several proteins in this pathway were SNOed: WNT11 is mainly an activator of the non-canonical pathway; FZD10; GNAQ that activates PLC
Paper: S-nitrosylation of E3 ubiquitin-protein ligase RNF213 alters non-canonical Wnt/Ca+2 signaling in the P301S mouse model of tauopathy. Haitham Amal, et al. Transl Psychiatry. 2019;9:44. PMC6351542, Fig. 5
Pathway figure: S-nitrosylation of E3 ubiquitin-protein ligase RNF213 alters non-canonical Wnt/Ca+2 signaling in the P301S mouse model of tauopathy
